(Gal)3(GlcNAc)2(S)3 (cpd21723) in ModelSEED biochemistry

KEGG G13031

Formed in:
- H2O <=> (Gal)3(GlcNAc)2(S)3 (rxn39864)
Consumed in:
- H2O + (Gal)3(GlcNAc)2(S)3 <=> Sulfate + (Gal)3(GlcNAc)2(S)2 (rxn39865)